Apoptosis: intrinsic, extrinsic, and endoplasmic reticulum (ER) stress mechanisms
Ischemic kidney injury and mechanisms of tissue repair. Marwa El Sabbahy, et al. Wiley Interdiscip Rev Syst Biol Med. ;3(5):606-618. PMC3087860, F3

Apoptosis: intrinsic, extrinsic, and endoplasmic reticulum (ER) stress mechanisms. The diagram shows the various signaling pathways leading to apoptosis and the generation of ROS. Upon stress activation, p53 translocates to the mitochondria where it interacts with the BcL-2 family members, including anti-apoptotic BcL-xL and pro-apoptotic Bax and Bak. P53 disrupts inhibitory complexes formed with tBid and Bim, which effectively activate Bax and Bak to oligomerize and form lipid pores in the outer mitochondrial membrane, a process called mitochondrial outer membrane permeabilization (MOMP). The Bax/Bak pathway subsequently activates caspase 12 mediated apoptosis through the release of Ca2+ into the cytoplasm. Cytoplasmic p53 also plays a role in transcription independent apoptosis by being liberated from BcL-xL by Puma, and then activating cytosolic Bax. TNF-α is responsible for extrinsic death receptor mediated apoptosis, which is proposed to be activated by ROS stimulation through the p38 MAPK pathway. This leads to NF-κB and caspase 8 activation, which link the extrinsic pathway to the intrinsic apoptotic mechanism initiated by p53. The ER stress response mechanism might be triggered by the accumulation of ‘damage molecules’ in the ER, stimulating the unfolded protein response (UPR) and activating NF-κB. GADD-153 activates pro-apoptotic factors and downregulates anti-apoptotic BcL-2. Tumor necrosis factor receptor-associated factor-2 (TRAF-2) and caspase 12 stimulation contribute to apoptosis and cell death.

Automatic matches of the figure's words to Homo sapiens gene names (unchecked): CASP7, CASP6, CASP9, CASP8, BCL2L1, CASP4, CASP1, CASP5, CASP12, CASP14, AIFM1, BAX, TRAF2, BCL2, CASP10, CASP3, CASP2, BBC3, NFKB1, TNF, TP53
